MNXR103406: reaction in the MetaNetX namespace

Reaction: diphosphate + an oxidized ferredoxin [iron-sulfur] cluster + 2 ADP + Hydrogenobyrinate a,c diamide + 2 L-glutamate = a reduced ferredoxin [iron-sulfur] cluster + 2 L-glutamine + 2 ATP + Hydrogenobyrinate + H2O
Not balanced or not checked.
Compounds:
- diphosphate (MNXM11; chebi:33019), HO7P2, charge -3, SMILES [H]OP(=O)([O-])OP(=O)([O-])[O-]
- an oxidized ferredoxin [iron-sulfur] cluster (MNXM178; metacycM:Oxidized-ferredoxins), Fe2S2*8, charge 2, SMILES [*][*][Fe+3]1([*][*])[S-2][Fe+3]([*][*])([*][*])[S-2]1
- ADP (MNXM40333; chebi:456216), C10H12N5O10P2, charge -3, SMILES NC1=NC=NC2=C1N=CN2[C@@H]1O[C@H](COP(=O)([O-])OP(=O)([O-])[O-])[C@@H](O)[C@H]1O
- Hydrogenobyrinate a,c diamide (MNXM726059; biggM:hgbam)
- L-glutamate (MNXM741173; chebi:29985), C5H8NO4, charge -1, SMILES [NH3+][C@@H](CCC(=O)[O-])C(=O)[O-]
- a reduced ferredoxin [iron-sulfur] cluster (MNXM169; metacycM:Reduced-ferredoxins), Fe2S2*8, charge 1, SMILES [*][*][Fe+2]1([*][*])[S-2][Fe+3]([*][*])([*][*])[S-2]1
- L-glutamine (MNXM37; chebi:58359), C5H10N2O3, charge 0, SMILES NC(=O)CC[C@H]([NH3+])C(=O)[O-]
- ATP (MNXM3; chebi:30616), C10H12N5O13P3, charge -4, SMILES NC1=NC=NC2=C1N=CN2[C@@H]1O[C@H](COP(=O)([O-])OP(=O)([O-])OP(=O)([O-])[O-])[C@@H](O)[C@H]1O
- Hydrogenobyrinate (MNXM727805; biggM:hgbyr)
- H2O (WATER; mnx:WATER), H2O, charge 0, SMILES [H]O[H]

The same reaction in each source database:
- BiGG R05224_1: 2 ADP C10H12N5O10P2 + 2 L-Glutamate + H+ + Diphosphate + Hydrogenobyrinate a,c diamide + Oxidized ferredoxin = 2 ATP C10H12N5O13P3 + 2 L-Glutamine + H2O H2O + Reduced ferredoxin + Hydrogenobyrinate
